Pathway figure: Connection between insulin signaling and neurodegenerative disease
Paper: Role of Insulin in Neurotrauma and Neurodegeneration: A Review. Michael Shaughness, et al. Front Neurosci. 2020;14:547175. PMC7546823, F2
Automatic matches of the figure's words to Homo sapiens gene names (unchecked): PIK3CA, PIK3CG, PIK3R3, PIK3R4, PIK3CB, PIK3CD, PIK3R5, PIK3R6, AKT2, AKT3, AKT1, GSK3B

Caption: The connection between insulin signaling and neurodegenerative disease. Reduced insulin signaling is associated with increased tau-phosphorylation and neurofibrillary tangle formation, via a reduction in IRS-1 mediated activation of the PI3K/AKT pathway and disinhibition of GSK-3β and reduced PP2A.
